Reaction: dTDP-3'-O-methyl-beta-L-rhamnose:calicheamicin-PsAg 3'-O-methyl-beta-L-rhamnosyltransferase
KEGG reaction R11423

[Equation]
dTDP-3-O-methyl-beta-L-rhamnose + Calicheamicin PsAg <=> dTDP + Calicheamicin alpha3(I)

[Compounds]
- dTDP (C00363, C10H16N2O11P2)
- Calicheamicin PsAg (C21340, C40H47IN2O15S4)
- Calicheamicin alpha3(I) (C21342, C47H59IN2O19S4)
- dTDP-3-O-methyl-beta-L-rhamnose (C21350, C17H28N2O15P2)

[Substrate-product pairs]
- dTDP / dTDP-3-O-methyl-beta-L-rhamnose (RC00005)
- Calicheamicin PsAg / Calicheamicin alpha3(I) (RC00171)

[Pathways]
- Biosynthesis of enediyne antibiotics (map01059)
- Metabolic pathways (map01100)
- Biosynthesis of secondary metabolites (map01110)

[Modules]
- Calicheamicin biosynthesis, calicheamicinone => calicheamicin (M00833)

[Enzymes]
- (EC 2.4.1.-)

[Orthologs]
- calicheamicin 3'-O-methyl-rhamnosyltransferase (calG1, K21263)
